# (Glc)3 (GlcNAc)2 (Man)9 (Asn)1
KEGG glycan G12097

Properties
- Mass: 2352.1 (Asn)
- Composition: (Glc)3 (GlcNAc)2 (Man)9 (Asn)1

Cross-references
- CCSD
- GlyTouCan: G57930PW
- JCGGDB: JCGG-STR002667
